# beta-Paxitriol <=> Penitrem D
KEGG reaction R10566

## Equation
beta-Paxitriol <=> Penitrem D

## Compounds
- beta-Paxitriol (C20593, C27H35NO4)
- Penitrem D (C20596, C37H45NO4)

## Substrate-product pairs
- beta-Paxitriol / Penitrem D (RC03245)

## Pathways
- Indole diterpene alkaloid biosynthesis (map00403)

## Comment
- unclear reaction
